Fgfr3
Organism: Mus musculus
Protein name: Fibroblast growth factor receptor 3

Receptors in cell-cell communication lists:
Epha4 (Ephrin type-A receptor 4): listed by LIANA mouse consensus